Relations of Homo sapiens DDR2 in Comparative Toxicogenomics Database, through Pathway Commons
Gene-to-gene relations here were derived automatically, often by joining two papers through a shared chemical. They need not mean that one gene acts on the other.

DDR2 has its expression controlled by IFNA1 [PMID 20370541]; IFNA13 [PMID 20370541]; NOG [PMID 27188386].
DDR2 is affected by 2-methylcholine [PMID 21179406]; 3-Nitrobenzanthrone [PMID 34036453]; 4-hydroxynon-2-enal [PMID 12419474]; Arsenic Trioxide [PMID 30093655]; CGP 52608 [PMID 28238834]; FR900359 [PMID 37730182]; Licochalcone B [PMID 33647349]; Lithium [PMID 21092101]; N-Nitrosopyrrolidine [PMID 32234424]; N-methyl-4-phenylpyridinium [PMID 24810058]; O-methyleugenol [PMID 32234424]; Resveratrol [PMID 25667456]; Zinc deficiency [PMID 18593933]; acrylamide [PMID 32763439]; all-trans-retinoic acid [PMID 21934132, 30093655]; atrazine [PMID 22378314]; benzo[a]pyrene [PMID 15034205, 27901495, 32234424]; bisphenol A [PMID 25181051, 29275510, 30951980]; cisplatin [PMID 27392435]; cobalt dichloride [PMID 19320972]; cyclosporin A [PMID 20106945]; cytarabine [PMID 21198554]; dorsomorphin [PMID 27188386]; doxorubicin [PMID 29803840]; ethyl methanesulfonate [PMID 23649840].
DDR2 is affected by geldanamycin [PMID 26705709]; hydrogen peroxide [PMID 12419474, 21179406]; iron dichloride [PMID 35984750]; mercury dibromide [PMID 26272509, 27188386]; methyl methanesulfonate [PMID 23649840]; methylmercury chloride [PMID 28001369]; nickel sulfate [PMID 22714537]; p-chloromercuribenzoic acid [PMID 26272509, 27188386]; perfluorohexanesulfonic acid [PMID 25812627]; perfluorooctane-1-sulfonic acid [PMID 25812627]; perfluorooctanoic acid [PMID 25812627]; phenylmercury acetate [PMID 26272509, 27188386]; ponatinib [PMID 19878872]; sodium arsenite [PMID 22714537]; sunitinib [PMID 31533062]; tebuconazole [PMID 30458266]; temozolomide [PMID 31758290]; titanium dioxide [PMID 19695317, 23825117, 29264374]; valproic acid [PMID 25979313]; zidovudine [PMID 20370541].
DDR2 is in a complex with RORA.